Lysophospholipids (cpd27430) in ModelSEED biochemistry

formula C4H6O7PR2, charge -1; SMILES *OP(=O)([O-])OCC(O)COC(*)=O

Synonyms: a lysophospholipid

MetaCyc Lysophospholipids

Formed in:
- 1,2-Diacyl-sn-glycerol + Phospholipids <=> Lysophospholipids + Triacylglycerols (rxn17462, EC 2.3.1.158)
- Diacylglycerol-Prolipoproteins + Phospholipids <=> Lysophospholipids + EG10544-MONOMER (rxn28782)
- Glycerophosphoglycerol + 2-ACYL-GPE <=> Glycerophosphoethanolamine + Lysophospholipids (rxn47837)
Consumed in:
- H2O + Lysophospholipids <=> Carboxylates + Glycerophosphodiesters (rxn57054)